# D-proline dehydrogenase
KEGG ortholog K17851
Symbol: dpd
EC: 1.5.99.13

[Reactions catalysed]
* D-Proline + Acceptor <=> 1-Pyrroline-2-carboxylate + Reduced acceptor (R09496)

[Pathways]
* Arginine and proline metabolism (map00330)
* D-Amino acid metabolism (map00470)
* Metabolic pathways (map01100)

[Functional classification]
* Enzymes > 1. Oxidoreductases > 1.5  Acting on the CH-NH group of donors > 1.5.99  With unknown physiological acceptors > 1.5.99.13  D-proline dehydrogenase

[References]
* Satomura T et al. Dye-linked D-proline dehydrogenase from hyperthermophilic archaeon Pyrobaculum islandicum is a novel FAD-dependent amino acid dehydrogenase. J Biol Chem 277:12861-7 (2002) doi:10.1074/jbc.M112272200
